Organism: Streptococcus pneumoniae (strain 70585)

Member: Phosphate acyltransferase, gene plsX (SP70585_0097), UniProt C1C9T4, EC 2.3.1.274
  a fatty acyl-[ACP] + phosphate = an acyl phosphate + holo-[ACP] [RHEA:42292]
  Location: Cytoplasm
  Function: Catalyzes the reversible formation of acyl-phosphate (acyl-PO(4)) from acyl-[acyl-carrier-protein] (acyl-ACP). This enzyme utilizes acyl-ACP as fatty acyl donor, but not acyl-CoA.
  Evidence for the pathway: by sequence model
Member: Glycerol-3-phosphate acyltransferase, gene plsY (SP70585_0887), UniProt C1C6I5, EC 2.3.1.275
  an acyl phosphate + sn-glycerol 3-phosphate = a 1-acyl-sn-glycero-3-phosphate + phosphate [RHEA:34075]
  Location: Cell membrane; Multi-pass membrane protein
  Function: Catalyzes the transfer of an acyl group from acyl-phosphate (acyl-PO(4)) to glycerol-3-phosphate (G3P) to form lysophosphatidic acid (LPA). This enzyme utilizes acyl-phosphate as fatty acyl donor, but not acyl-CoA or acyl-ACP.
  Evidence for the pathway: by sequence model

Pathway: phospholipid metabolism (lipid metabolism) in Streptococcus pneumoniae (strain 70585).
